# ArgR regulon

Organism: Moorella thermoacetica ATCC 39073
Source: RegPrecise 3
Regulator type: Transcription factor
Regulation mode: repressor (activator)
Size: 7 genes in 1 operons
Method: comparative genomics reconstruction; positions are relative to the first gene's start codon

Regulated operons:
Operon argC-argJ-argB-argD-argF-argG-argH
  Sites: TTGCATTATTATACAT at -60 (score 5.4); ATGTATAATTATAAAC at -39 (score 5.3)
  argC (Moth_2290): N-acetyl-gamma-glutamyl-phosphate reductase (EC 1.2.1.38)
  argJ (Moth_2289): Glutamate N-acetyltransferase (EC 2.3.1.35) / N-acetylglutamate synthase (EC 2.3.1.1)
  argB (Moth_2288): Acetylglutamate kinase (EC 2.7.2.8)
  argD (Moth_2287): Acetylornithine aminotransferase (EC 2.6.1.11)
  argF (Moth_2286): Ornithine carbamoyltransferase (EC 2.1.3.3)
  argG (Moth_2285): Argininosuccinate synthase (EC 6.3.4.5)
  argH (Moth_2284): Argininosuccinate lyase (EC 4.3.2.1)

Biological process: Arginine biosynthesis
Effector: Arginine
Regulator family: ArgR
Regulator locus tag: Moth_1508
Regulog: ArgR - Thermoanaerobacterales
